# chorismate dehydratase
KEGG ortholog K11782
Symbol: mqnA
EC: 4.2.1.151

Reactions catalysed:
* Chorismate <=> 3-[(1-Carboxyvinyl)oxy]benzoate + H2O (R10666)

Pathways:
* Ubiquinone and other terpenoid-quinone biosynthesis (map00130)
* Metabolic pathways (map01100)
* Biosynthesis of secondary metabolites (map01110)
* Biosynthesis of cofactors (map01240)

Modules:
* Menaquinone biosynthesis, futalosine pathway (M00930)
* Menaquinone biosynthesis, modified futalosine pathway (M00931)

Functional classification:
* Enzymes > 4. Lyases > 4.2  Carbon-oxygen lyases > 4.2.1  Hydro-lyases > 4.2.1.151  chorismate dehydratase

Cross-references:
* COG: COG1427

References:
* Mahanta N et al. Menaquinone biosynthesis: formation of aminofutalosine requires a unique radical SAM enzyme. J Am Chem Soc 135:15318-21 (2013) doi:10.1021/ja408594p
